cholesterol homeostasis enabled by lipf Drer
GO-CAM causal activity model. Organism: Danio rerio.

Activities:
1. activity of lipf [PMID 34111526]
   is causally upstream of or within cholesterol homeostasis [PMID 34111526]

Gene products: lipf